MNXR114639: D-threitol:NAD+ oxidoreductase

Reaction: NADH (MNXM10) + H(+) (MNXM1) + D-erythrulose (MNXM3572) = D-threitol (MNXM1371603) + NAD(+) (MNXM8)
Mass and charge balanced.
EC numbers: 1.1.1.14 (L-iditol 2-dehydrogenase); 1.1.1.162 (erythrulose reductase); 1.1.1.403 (D-threitol dehydrogenase (NAD(+)))

The same reaction in each source database:
- KEGG R11342 (D-threitol:NAD+ oxidoreductase): D-Threitol + NAD+ <=> D-Erythrulose + NADH + H+
- MetaCyc ERYTHRULOSE-REDUCTASE-RXN: D-threitol + NAD+ <=> D-erythrulose + NADH + H+
- Rhea 48748: D-threitol + NAD(+) = D-erythrulose + NADH + H(+)
- SABIO-RK 11681: NADH + H+ + D-Erythrulose = NAD+ + D-Threitol
- ModelSEED rxn42237: NAD + D-Threitol = NADH + H+ + D-Erythrulose
